iUMNK88_1353: Transport, Outer Membrane Porin (part 1 of 2)
Organism: Escherichia coli UMNK88
271 reactions and 7 genes.

reaction | equation | compartment | EC | gene rule | PMID
(R)-Propane-1,2-diol transport via diffusion (extracellular to periplasm) | (R)-Propane-1,2-diol [extracellular space] <-> (R)-Propane-1,2-diol [periplasm] | several | - | UMNK88_275 or UMNK88_1082 or UMNK88_1782 or UMNK88_2764 | -
(S)-Propane-1,2-diol transport via diffusion (extracellular to periplasm) | (S)-Propane-1,2-diol [extracellular space] <-> (S)-Propane-1,2-diol [periplasm] | several | - | UMNK88_275 or UMNK88_1082 or UMNK88_1782 or UMNK88_2764 | -
23cAMP transport via diffusion (extracellular to periplasm) | 2',3'-Cyclic AMP [extracellular space] <-> 2',3'-Cyclic AMP [periplasm] | several | - | UMNK88_275 or UMNK88_1082 or UMNK88_1782 or UMNK88_2764 | -
23cCMP transport via diffusion (extracellular to periplasm) | 2',3'-Cyclic CMP [extracellular space] <-> 2',3'-Cyclic CMP [periplasm] | several | - | UMNK88_275 or UMNK88_1082 or UMNK88_1782 or UMNK88_2764 | -
23cGMP transport via diffusion (extracellular to periplasm) | 2',3'-Cyclic GMP [extracellular space] <-> 2',3'-Cyclic GMP [periplasm] | several | - | UMNK88_275 or UMNK88_1082 or UMNK88_1782 or UMNK88_2764 | -
23cUMP transport via diffusion (extracellular to periplasm) | 2',3'-Cyclic UMP [extracellular space] <-> 2',3'-Cyclic UMP [periplasm] | several | - | UMNK88_275 or UMNK88_1082 or UMNK88_1782 or UMNK88_2764 | -
2,3-diaminopropionate transport via diffusion | 2,3-diaminopropionate [extracellular space] <-> 2,3-diaminopropionate [periplasm] | several | - | UMNK88_275 or UMNK88_1082 or UMNK88_1782 or UMNK88_2764 | -
Meso-2,6-Diaminoheptanedioate transport via diffusion (extracellular to periplasm) | Meso-2,6-Diaminoheptanedioate [extracellular space] <-> Meso-2,6-Diaminoheptanedioate [periplasm] | several | - | UMNK88_275 or UMNK88_1082 or UMNK88_1782 or UMNK88_2764 | -
Dihydroxyphenylacetaldehyde transport via diffusion (extracellular to periplasm) | 3,4-Dihydroxyphenylacetaldehyde [extracellular space] <-> 3,4-Dihydroxyphenylacetaldehyde [periplasm] | several | - | UMNK88_275 or UMNK88_1082 or UMNK88_1782 or UMNK88_2764 | -
3AMP transport via diffusion (extracellular to periplasm) | 3 AMP [extracellular space] <-> 3 AMP [periplasm] | several | - | UMNK88_275 or UMNK88_1082 or UMNK88_1782 or UMNK88_2764 | -
3CMP transport via diffusion (extracellular to periplasm) | 3 CMP [extracellular space] <-> 3 CMP [periplasm] | several | - | UMNK88_275 or UMNK88_1082 or UMNK88_1782 or UMNK88_2764 | -
3GMP transport via diffusion (extracellular to periplasm) | Guanosine 3 phosphate [extracellular space] <-> Guanosine 3 phosphate [periplasm] | several | - | UMNK88_1082 or UMNK88_1782 or UMNK88_2764 or UMNK88_275 | -
LalaDgluMdap (tripeptide) transport via diffusion (extracellular to periplasm) | L-alanine-D-glutamate-meso-2,6-diaminoheptanedioate [extracellular space] <-> L-alanine-D-glutamate-meso-2,6-diaminoheptanedioate [periplasm] | several | - | UMNK88_275 or UMNK88_1082 or UMNK88_1782 or UMNK88_2764 | -
3-hydroxypropionate transport via diffusion (extracellular to periplasm) | 3-Hydroxypropanoate [extracellular space] <-> 3-Hydroxypropanoate [periplasm] | several | - | UMNK88_1782 or UMNK88_1082 or UMNK88_2764 or UMNK88_275 | -
3UMP transport via diffusion (extracellular to periplasm) | 3 UMP [extracellular space] <-> 3 UMP [periplasm] | several | - | UMNK88_275 or UMNK88_1082 or UMNK88_1782 or UMNK88_2764 | -
4-hydroxyphenylacetaldehyde transport via diffusion (extracellular to periplasm) | 4-Hydroxyphenylacetaldehyde [extracellular space] <-> 4-Hydroxyphenylacetaldehyde [periplasm] | several | - | UMNK88_275 or UMNK88_1082 or UMNK88_1782 or UMNK88_2764 | -
LalaDgluMdapDala (pentapeptide) transport via diffusion (extracellular to periplasm) | L-alanine-D-glutamate-meso-2,6-diaminoheptanedioate-D-alanine [extracellular space] <-> L-alanine-D-glutamate-meso-2,6-diaminoheptanedioate-D-alanine [periplasm] | several | - | UMNK88_275 or UMNK88_1082 or UMNK88_1782 or UMNK88_2764 | -
5-Dehydro-D-gluconate transport via diffusion (extracellular to periplasm) | 5-Dehydro-D-gluconate [extracellular space] <-> 5-Dehydro-D-gluconate [periplasm] | several | - | UMNK88_275 or UMNK88_1082 or UMNK88_2764 or UMNK88_1782 | -
5-Methylthio-D-ribose transport via proton diffusion (extracellular to periplasm) | 5-Methylthio-D-ribose [extracellular space] <-> 5-Methylthio-D-ribose [periplasm] | several | - | UMNK88_1782 or UMNK88_1082 or UMNK88_2764 or UMNK88_275 | -
Acetaldehyde transport via diffusion (extracellular to periplasm) | Acetaldehyde [extracellular space] <-> Acetaldehyde [periplasm] | several | - | UMNK88_275 or UMNK88_1082 or UMNK88_1782 or UMNK88_2764 | -
N-acetyl-D-galactosamine 1-phosphate transport via diffusion (extracellular to periplasm) | N-Acetyl-D-galactosamine 1-phosphate [extracellular space] <-> N-Acetyl-D-galactosamine 1-phosphate [periplasm] | several | - | UMNK88_275 or UMNK88_1082 or UMNK88_1782 or UMNK88_2764 | -
N-acetyl-D-galactosamine transport via diffusion (extracellular to periplasm) | N-Acetyl-D-galactosamine [extracellular space] <-> N-Acetyl-D-galactosamine [periplasm] | several | - | UMNK88_275 or UMNK88_1082 or UMNK88_1782 or UMNK88_2764 | -
4-aminobutyrate transport via diffusion (extracellular to periplasm) | 4-Aminobutanoate [extracellular space] <-> 4-Aminobutanoate [periplasm] | several | - | UMNK88_275 or UMNK88_1082 or UMNK88_1782 or UMNK88_2764 | -
N-acetyl-D-glucosamine 1-phosphate transport via diffusion (extracellular to periplasm) | N-Acetyl-D-glucosamine 1-phosphate [extracellular space] <-> N-Acetyl-D-glucosamine 1-phosphate [periplasm] | several | - | UMNK88_275 or UMNK88_1082 or UMNK88_1782 or UMNK88_2764 | -
N-Acetyl-D-glucosamine transport via diffusion (extracellular to periplasm) | N-Acetyl-D-glucosamine [extracellular space] <-> N-Acetyl-D-glucosamine [periplasm] | several | - | UMNK88_275 or UMNK88_1082 or UMNK88_1782 or UMNK88_2764 | -
Acetoacetate transport via diffusion (extracellular to periplasm) | Acetoacetate [extracellular space] <-> Acetoacetate [periplasm] | several | - | UMNK88_275 or UMNK88_1082 or UMNK88_1782 or UMNK88_2764 | -
N-acetyl-D-mannosamine transport via diffusion (extracellular to periplasm) | N-Acetyl-D-mannosamine [extracellular space] <-> N-Acetyl-D-mannosamine [periplasm] | several | - | UMNK88_275 or UMNK88_1082 or UMNK88_1782 or UMNK88_2764 | -
N-acetylmuramate transport via diffusion (extracellular to periplasm) | N-Acetylmuramate [extracellular space] -> N-Acetylmuramate [periplasm] | several | - | UMNK88_275 or UMNK88_1082 or UMNK88_1782 or UMNK88_2764 | -
Alpha-ketoglutarate transport via diffusion (extracellular to periplasm) | 2-Oxoglutarate [extracellular space] <-> 2-Oxoglutarate [periplasm] | several | - | UMNK88_275 or UMNK88_1082 or UMNK88_1782 or UMNK88_2764 | -
D-alanyl-D-alanine (DalaDala) transport via diffusion (extracellular to periplasm) | D-Alanyl-D-alanine [extracellular space] <-> D-Alanyl-D-alanine [periplasm] | several | - | UMNK88_275 or UMNK88_1082 or UMNK88_1782 or UMNK88_2764 | -
O-Acetyl-L-serine transport via diffusion (extracellular to periplasm) | O-Acetyl-L-serine [extracellular space] <-> O-Acetyl-L-serine [periplasm] | several | - | UMNK88_1782 or UMNK88_2764 or UMNK88_275 or UMNK88_1082 | -
L-alanine transport via diffusion (extracellular to periplasm) | L-Alanine [extracellular space] <-> L-Alanine [periplasm] | several | - | UMNK88_275 or UMNK88_1082 or UMNK88_1782 or UMNK88_2764 | -
Acetate transport via diffusion (extracellular to periplasm) | Acetate [extracellular space] <-> Acetate [periplasm] | several | - | UMNK88_275 or UMNK88_1082 or UMNK88_1782 or UMNK88_2764 | -
AMP transport via diffusion (extracellular to periplasm) | AMP [extracellular space] <-> AMP [periplasm] | several | - | UMNK88_2764 or UMNK88_1082 or UMNK88_1782 or UMNK88_275 | -
GlcNAc-anhMurNAc transport via diffusion (extracellular to periplasm) | N-Acetyl-D-glucosamine(anhydrous)N-Acetylmuramic acid [extracellular space] <-> N-Acetyl-D-glucosamine(anhydrous)N-Acetylmuramic acid [periplasm] | several | - | UMNK88_275 or UMNK88_1082 or UMNK88_1782 or UMNK88_2764 | -
Allantoin transport via diffusion (extracellular to periplasm) | Allantoin [extracellular space] <-> Allantoin [periplasm] | several | - | UMNK88_275 or UMNK88_1082 or UMNK88_1782 or UMNK88_2764 | -
Allose transport via diffusion (extracellular to periplasm) | D-Allose [extracellular space] <-> D-Allose [periplasm] | several | - | UMNK88_275 or UMNK88_1082 or UMNK88_1782 or UMNK88_2764 | -
Adenine transport via diffusion (extracellular to periplasm) | Adenine [extracellular space] <-> Adenine [periplasm] | several | - | UMNK88_275 or UMNK88_1082 or UMNK88_1782 or UMNK88_2764 | -
L-ascorbate transport via diffusion (extracellular to periplasm) | L-Ascorbate [extracellular space] <-> L-Ascorbate [periplasm] | several | - | UMNK88_275 or UMNK88_1082 or UMNK88_1782 or UMNK88_2764 | -
Arbutin transport via diffusion (extracellular to periplasm) | Arbutin [extracellular space] -> Arbutin [periplasm] | several | - | UMNK88_2764 or UMNK88_1782 or UMNK88_275 or UMNK88_1082 | -
L-asparagine transport via diffusion (extracellular to periplasm) | L-Asparagine [extracellular space] <-> L-Asparagine [periplasm] | several | - | UMNK88_275 or UMNK88_1082 or UMNK88_1782 or UMNK88_2764 | -
L-arabinose transport via diffusion (extracellular to periplasm) | L-Arabinose [extracellular space] <-> L-Arabinose [periplasm] | several | - | UMNK88_275 or UMNK88_1082 or UMNK88_1782 or UMNK88_2764 | -
Arsenite transport via diffusion (extracellular to periplasm) | Arsenite [extracellular space] <-> Arsenite [periplasm] | several | - | UMNK88_275 or UMNK88_1082 or UMNK88_1782 or UMNK88_2764 | -
L-arginine transport via diffusion (extracellular to periplasm) | L-Arginine [extracellular space] <-> L-Arginine [periplasm] | several | - | UMNK88_275 or UMNK88_1082 or UMNK88_1782 or UMNK88_2764 | -
L-aspartate transport via diffusion (extracellular to periplasm) | L-Aspartate [extracellular space] <-> L-Aspartate [periplasm] | several | - | UMNK88_275 or UMNK88_1082 or UMNK88_1782 or UMNK88_2764 | -
Calcium (Ca+2) transport via diffusion (extracellular to periplasm) | Calcium [extracellular space] <-> Calcium [periplasm] | several | 3.6.3.8 | UMNK88_275 or UMNK88_1082 or UMNK88_1782 or UMNK88_2764 | -
Beta-alanine transport via diffusion (extracellular to periplasm) | Beta-Alanine [extracellular space] <-> Beta-Alanine [periplasm] | several | - | UMNK88_275 or UMNK88_1082 or UMNK88_1782 or UMNK88_2764 | -
Biotin transport via diffusion (extracellular to periplasm) | Biotin [extracellular space] <-> Biotin [periplasm] | several | - | UMNK88_2764 or UMNK88_1782 or UMNK88_275 or UMNK88_1082 | -
Butanesulfonate transport via diffusion (extracellular to periplasm) | Butanesulfonate [extracellular space] <-> Butanesulfonate [periplasm] | several | - | UMNK88_275 or UMNK88_1082 or UMNK88_1782 or UMNK88_2764 | -
Butyrate transport via diffusion (extracellular to periplasm) | Butyrate (n-C4:0) [extracellular space] <-> Butyrate (n-C4:0) [periplasm] | several | - | UMNK88_275 or UMNK88_1082 or UMNK88_1782 or UMNK88_2764 | -
Cadmium (Cd+2) transport via diffusion (extracellular to periplasm) | Cadmium [extracellular space] <-> Cadmium [periplasm] | several | - | UMNK88_275 or UMNK88_1082 or UMNK88_1782 or UMNK88_2764 | -
L-Cysteinylglycine transport via diffusion (extracellular to periplasm) | Cys Gly [extracellular space] <-> Cys Gly [periplasm] | several | - | UMNK88_275 or UMNK88_1082 or UMNK88_1782 or UMNK88_2764 | -
Chloride (Cl-1) transport via diffusion (extracellular to periplasm) | Chloride [extracellular space] <-> Chloride [periplasm] | several | - | UMNK88_275 or UMNK88_1082 or UMNK88_1782 or UMNK88_2764 | -
CMP transport via diffusion (extracellular to periplasm) | CMP [extracellular space] <-> CMP [periplasm] | several | - | UMNK88_275 or UMNK88_1082 or UMNK88_1782 or UMNK88_2764 | -
Choline transport via diffusion (extracellular to periplasm) | Choline [extracellular space] <-> Choline [periplasm] | several | - | UMNK88_275 or UMNK88_1082 or UMNK88_1782 or UMNK88_2764 | -
Chloramphenicol transport via diffusion (extracellular to periplasm) | Chloramphenicol [extracellular space] <-> Chloramphenicol [periplasm] | several | - | UMNK88_1782 or UMNK88_2764 or UMNK88_1082 or UMNK88_275 | -
CO2 transport via diffusion (extracellular to periplasm) | CO2 [extracellular space] <-> CO2 [periplasm] | several | - | UMNK88_275 or UMNK88_1082 or UMNK88_1782 or UMNK88_2764 | -
Cobalt (Co+2) transport via diffusion (extracellular to periplasm) | Co2+ [extracellular space] <-> Co2+ [periplasm] | several | - | UMNK88_275 or UMNK88_1082 or UMNK88_1782 or UMNK88_2764 | -
Chitobiose transport via diffusion (extracellular to periplasm) | N,N'-diacetylchitobiose [extracellular space] <-> N,N'-diacetylchitobiose [periplasm] | several | - | UMNK88_2764 or UMNK88_1082 or UMNK88_1782 or UMNK88_275 | -
Citrate transport via diffusion (extracellular to periplasm) | Citrate [extracellular space] <-> Citrate [periplasm] | several | - | UMNK88_275 or UMNK88_1082 or UMNK88_1782 or UMNK88_2764 | -
Cytosine transport via diffusion (extracellular to periplasm) | Cytosine [extracellular space] <-> Cytosine [periplasm] | several | - | UMNK88_275 or UMNK88_1082 or UMNK88_1782 or UMNK88_2764 | -
D-carnitine transport via diffusion (extracellular to periplasm) | D-Carnitine [extracellular space] <-> D-Carnitine [periplasm] | several | - | UMNK88_1782 or UMNK88_2764 or UMNK88_1082 or UMNK88_275 | -
Copper (Cu+2) transport via diffusion (extracellular to periplasm) | Copper [extracellular space] <-> Copper [periplasm] | several | - | UMNK88_2764 or UMNK88_275 or UMNK88_1082 or UMNK88_1782 | -
Copper (Cu+1) transport via diffusion (extracellular to periplasm) | Cu+ [extracellular space] <-> Cu+ [periplasm] | several | - | UMNK88_275 or UMNK88_1082 or UMNK88_1782 or UMNK88_2764 | -
L-carnitine transport via diffusion (extracellular to periplasm) | L-Carnitine [extracellular space] <-> L-Carnitine [periplasm] | several | - | UMNK88_275 or UMNK88_1082 or UMNK88_1782 or UMNK88_2764 | -
Cyanide transport via diffusion (extracellular to periplasm) | Hydrogen cyanide [extracellular space] <-> Hydrogen cyanide [periplasm] | several | - | UMNK88_275 or UMNK88_1082 or UMNK88_1782 or UMNK88_2764 | -
Cyanate transport via diffusion (extracellular to periplasm) | Cyanate [extracellular space] <-> Cyanate [periplasm] | several | - | UMNK88_275 or UMNK88_1082 or UMNK88_1782 or UMNK88_2764 | -
Agmatine transport via diffusion (extracellular to periplasm) | Agmatine [extracellular space] <-> Agmatine [periplasm] | several | - | UMNK88_275 or UMNK88_1082 or UMNK88_1782 or UMNK88_2764 | -
D-cysteine transport via diffusion (extracellular to periplasm) | D-Cysteine [extracellular space] <-> D-Cysteine [periplasm] | several | - | UMNK88_275 or UMNK88_1082 or UMNK88_1782 or UMNK88_2764 | -
D-Alanine transport via diffusion (extracellular to periplasm) | D-Alanine [extracellular space] <-> D-Alanine [periplasm] | several | - | UMNK88_275 or UMNK88_1082 or UMNK88_1782 or UMNK88_2764 | -
DAMP transport via diffusion (extracellular to periplasm) | DAMP [extracellular space] <-> DAMP [periplasm] | several | - | UMNK88_275 or UMNK88_1082 or UMNK88_1782 or UMNK88_2764 | -
L-cysteine transport via diffusion (extracellular to periplasm) | L-Cysteine [extracellular space] <-> L-Cysteine [periplasm] | several | - | UMNK88_275 or UMNK88_1082 or UMNK88_1782 or UMNK88_2764 | -
1,5-Diaminopentane transport via diffusion (extracellular to periplasm) | 1,5-Diaminopentane [extracellular space] <-> 1,5-Diaminopentane [periplasm] | several | - | UMNK88_275 or UMNK88_1082 or UMNK88_1782 or UMNK88_2764 | -
Cytidine transport via diffusion (extracellular to periplasm) | Cytidine [extracellular space] <-> Cytidine [periplasm] | several | - | UMNK88_275 or UMNK88_1082 or UMNK88_1782 or UMNK88_2764 | -
Decanoate transport via diffusion (extracellular to periplasm) | Decanoate (n-C10:0) [extracellular space] <-> Decanoate (n-C10:0) [periplasm] | several | - | UMNK88_275 or UMNK88_1082 or UMNK88_1782 or UMNK88_2764 | -
DCMP transport via diffusion (extracellular to periplasm) | DCMP [extracellular space] <-> DCMP [periplasm] | several | - | UMNK88_275 or UMNK88_1082 or UMNK88_1782 or UMNK88_2764 | -
D-lactate transport via diffusion (extracellular to periplasm) | D-Lactate [extracellular space] <-> D-Lactate [periplasm] | several | - | UMNK88_275 or UMNK88_1082 or UMNK88_1782 or UMNK88_2764 | -
2-dehydro-3-deoxy-D-gluconate transport via diffusion (extracellular to periplasm) | 2-Dehydro-3-deoxy-D-gluconate [extracellular space] <-> 2-Dehydro-3-deoxy-D-gluconate [periplasm] | several | - | UMNK88_1082 or UMNK88_1782 or UMNK88_2764 or UMNK88_275 | -
DGMP transport via diffusion (extracellular to periplasm) | DGMP [extracellular space] <-> DGMP [periplasm] | several | - | UMNK88_275 or UMNK88_1082 or UMNK88_1782 or UMNK88_2764 | -
Deoxyguanosine transport via diffusion (extracellular to periplasm) | Deoxyguanosine [extracellular space] <-> Deoxyguanosine [periplasm] | several | - | UMNK88_275 or UMNK88_1082 or UMNK88_1782 or UMNK88_2764 | -
Dihydroxyacetone transport via diffusion (extracellular to periplasm) | Dihydroxyacetone [extracellular space] <-> Dihydroxyacetone [periplasm] | several | - | UMNK88_275 or UMNK88_1082 or UMNK88_1782 or UMNK88_2764 | -
DIMP transport via diffusion (extracellular to periplasm) | DIMP C10H12N4O7P [extracellular space] <-> DIMP C10H12N4O7P [periplasm] | several | - | UMNK88_275 or UMNK88_1082 or UMNK88_1782 or UMNK88_2764 | -
Deoxyinosine transport via diffusion (extracellular to periplasm) | Deoxyinosine [extracellular space] <-> Deoxyinosine [periplasm] | several | - | UMNK88_275 or UMNK88_1082 or UMNK88_1782 or UMNK88_2764 | -
Dimethyl sulfoxide transport via diffusion (extracellular to periplasm) | Dimethyl sulfoxide [extracellular space] <-> Dimethyl sulfoxide [periplasm] | several | - | UMNK88_275 or UMNK88_1082 or UMNK88_1782 or UMNK88_2764 | -
Ethanolamine transport via diffusion (extracellular) | Ethanolamine [extracellular space] <-> Ethanolamine [periplasm] | several | - | UMNK88_275 or UMNK88_1082 or UMNK88_1782 or UMNK88_2764 | -
Dimethyl sulfide transport via diffusion (extracellular to periplasm) | Dimethyl sulfide [extracellular space] <-> Dimethyl sulfide [periplasm] | several | - | UMNK88_275 or UMNK88_1082 or UMNK88_1782 or UMNK88_2764 | -
Ethanesulfonate transport via diffusion (extracellular to periplasm) | Ethanesulfonate [extracellular space] <-> Ethanesulfonate [periplasm] | several | - | UMNK88_275 or UMNK88_1082 or UMNK88_1782 or UMNK88_2764 | -
Ethanol transport via diffusion (extracellular to periplasm) | Ethanol [extracellular space] <-> Ethanol [periplasm] | several | - | UMNK88_275 or UMNK88_1082 or UMNK88_1782 or UMNK88_2764 | -
Dopamine transport via diffusion (extracellular to periplasm) | Dopamine [extracellular space] <-> Dopamine [periplasm] | several | - | UMNK88_275 or UMNK88_1082 or UMNK88_1782 or UMNK88_2764 | -
Doxorubicin transport via diffusion (extracellular to periplasm) | Doxorubicin [extracellular space] <-> Doxorubicin [periplasm] | several | - | UMNK88_1782 or UMNK88_2764 or UMNK88_1082 or UMNK88_275 | -
Fructose 6-phosphate transport via diffusion (extracellular to periplasm) | D-Fructose 6-phosphate [extracellular space] <-> D-Fructose 6-phosphate [periplasm] | several | - | UMNK88_275 or UMNK88_1082 or UMNK88_1782 or UMNK88_2764 | -
D-serine transport via diffusion (extracellular to periplasm) | D-Serine [extracellular space] <-> D-Serine [periplasm] | several | - | UMNK88_275 or UMNK88_1082 or UMNK88_1782 or UMNK88_2764 | -
DTMP transport via diffusion (extracellular to periplasm) | DTMP [extracellular space] <-> DTMP [periplasm] | several | - | UMNK88_275 or UMNK88_1082 or UMNK88_1782 or UMNK88_2764 | -
DUMP transport via diffusion (extracellular to periplasm) | DUMP [extracellular space] <-> DUMP [periplasm] | several | - | UMNK88_275 or UMNK88_1082 or UMNK88_1782 or UMNK88_2764 | -
Iron (II) transport via diffusion (extracellular to periplasm) | Fe2+ [extracellular space] <-> Fe2+ [periplasm] | several | - | UMNK88_275 or UMNK88_1082 or UMNK88_1782 or UMNK88_2764 | -
Formaldehyde transport via diffusion (extracellular to periplasm) | Formaldehyde [extracellular space] <-> Formaldehyde [periplasm] | several | - | UMNK88_275 or UMNK88_1082 or UMNK88_1782 or UMNK88_2764 | -
Iron (III) transport via diffusion (extracellular to periplasm) | Iron (Fe3+) [extracellular space] <-> Iron (Fe3+) [periplasm] | several | - | UMNK88_275 or UMNK88_1082 or UMNK88_1782 or UMNK88_2764 | -
Formate transport via diffusion (extracellular to periplasm) | Formate [extracellular space] <-> Formate [periplasm] | several | - | UMNK88_275 or UMNK88_1082 or UMNK88_1782 or UMNK88_2764 | -
Fructoselysine transporter via diffusion (extracellular) | Fructoselysine [extracellular space] <-> Fructoselysine [periplasm] | several | - | UMNK88_275 or UMNK88_1082 or UMNK88_1782 or UMNK88_2764 | -
D-fructuronate transport via diffusion (extracellular) | D-Fructuronate [extracellular space] <-> D-Fructuronate [periplasm] | several | - | UMNK88_275 or UMNK88_1082 or UMNK88_1782 or UMNK88_2764 | -
D-fructose transport via diffusion (extracellular to periplasm) | D-Fructose [extracellular space] <-> D-Fructose [periplasm] | several | - | UMNK88_275 or UMNK88_1082 or UMNK88_1782 or UMNK88_2764 | -
L-fucose transport via diffusion (extracellular to periplasm) | L-Fucose [extracellular space] <-> L-Fucose [periplasm] | several | - | UMNK88_275 or UMNK88_1082 or UMNK88_1782 or UMNK88_2764 | -
Fumarate transport via diffusion (extracellular to periplasm) | Fumarate [extracellular space] <-> Fumarate [periplasm] | several | - | UMNK88_275 or UMNK88_1082 or UMNK88_1782 or UMNK88_2764 | -
Fusidic acid transport via diffusion (extracellular to periplasm) | Fusidic acid [extracellular space] <-> Fusidic acid [periplasm] | several | - | UMNK88_1782 or UMNK88_2764 or UMNK88_1082 or UMNK88_275 | -
Glycero-3-phosphocholine transport via diffusion (extracellular to periplasm) | Sn-Glycero-3-phosphocholine [extracellular space] <-> Sn-Glycero-3-phosphocholine [periplasm] | several | - | UMNK88_275 or UMNK88_1082 or UMNK88_1782 or UMNK88_2764 | -
D-glucose 1-phosphate transport via diffusion | D-Glucose 1-phosphate [extracellular space] <-> D-Glucose 1-phosphate [periplasm] | several | - | UMNK88_275 or UMNK88_1082 or UMNK88_1782 or UMNK88_2764 | -
Glycero-3-phosphoethanolamine transport via diffusion (extracellular to periplasm) | Sn-Glycero-3-phosphoethanolamine [extracellular space] <-> Sn-Glycero-3-phosphoethanolamine [periplasm] | several | - | UMNK88_1082 or UMNK88_1782 or UMNK88_2764 or UMNK88_275 | -
Glycerophoglycerol transport via diffusion (extracellular to periplasm) | Glycerophosphoglycerol [extracellular space] <-> Glycerophosphoglycerol [periplasm] | several | - | UMNK88_275 or UMNK88_1082 or UMNK88_1782 or UMNK88_2764 | -
Glycero-3-phospho-1-inositol transport via diffusion (extracellular to periplasm) | Sn-Glycero-3-phospho-1-inositol [extracellular space] <-> Sn-Glycero-3-phospho-1-inositol [periplasm] | several | - | UMNK88_275 or UMNK88_1082 or UMNK88_1782 or UMNK88_2764 | -
Glycerophosphserine transport via diffusion (extracellular to periplasm) | Glycerophosphoserine [extracellular space] <-> Glycerophosphoserine [periplasm] | several | - | UMNK88_275 or UMNK88_1082 or UMNK88_1782 or UMNK88_2764 | -
D-galactose transport via diffusion (extracellular to periplasm) | D-Galactose [extracellular space] <-> D-Galactose [periplasm] | several | - | UMNK88_275 or UMNK88_1082 or UMNK88_1782 or UMNK88_2764 | -
D-glucosamine 6-phosphate transport via diffusion (extracellular to periplasm) | D-Glucosamine 6-phosphate [extracellular space] <-> D-Glucosamine 6-phosphate [periplasm] | several | - | UMNK88_275 or UMNK88_1082 or UMNK88_1782 or UMNK88_2764 | -
D-glucosamine transport via diffusion (extracellular to periplasm) | D-Glucosamine [extracellular space] <-> D-Glucosamine [periplasm] | several | - | UMNK88_275 or UMNK88_1082 or UMNK88_1782 or UMNK88_2764 | -
Gamma-butyrobetaine transport via diffusion (extracellular to periplasm) | Gamma-butyrobetaine [extracellular space] <-> Gamma-butyrobetaine [periplasm] | several | - | UMNK88_275 or UMNK88_1082 or UMNK88_1782 or UMNK88_2764 | -
Glucose 6-phosphate transport via diffusion (extracellular to periplasm) | D-Glucose 6-phosphate [extracellular space] <-> D-Glucose 6-phosphate [periplasm] | several | - | UMNK88_275 or UMNK88_1082 or UMNK88_1782 or UMNK88_2764 | -
D-galactose 1-phosphate transport via diffusion (extracellular to periplasm) | Alpha-D-Galactose 1-phosphate [extracellular space] <-> Alpha-D-Galactose 1-phosphate [periplasm] | several | - | UMNK88_275 or UMNK88_1082 or UMNK88_1782 or UMNK88_2764 | -
Beta D-galactose transport via diffusion (extracellular to periplasm) | Beta D-Galactose [extracellular space] <-> Beta D-Galactose [periplasm] | several | - | UMNK88_275 or UMNK88_1082 or UMNK88_1782 or UMNK88_2764 | -
GDP transport via diffusion (extracellular to periplasm) | GDP [extracellular space] <-> GDP [periplasm] | several | - | UMNK88_1782 or UMNK88_2764 or UMNK88_1082 or UMNK88_275 | -
L-galactonate transport via diffusion (extracellular to periplasm) | L-Galactonate [extracellular space] <-> L-Galactonate [periplasm] | several | - | UMNK88_2764 or UMNK88_1782 or UMNK88_1082 or UMNK88_275 | -
D-galactonate transport via diffusion (extracellular to periplasm) | D-Galactonate [extracellular space] <-> D-Galactonate [periplasm] | several | - | UMNK88_275 or UMNK88_1082 or UMNK88_1782 or UMNK88_2764 | -
D-galactarte transport via diffusion (extracellular to periplasm) | D-Galactarate [extracellular space] <-> D-Galactarate [periplasm] | several | - | UMNK88_275 or UMNK88_1082 or UMNK88_1782 or UMNK88_2764 | -
Galactitol transport via diffusion (extracellular to periplasm) | Galactitol [extracellular space] <-> Galactitol [periplasm] | several | - | UMNK88_275 or UMNK88_1082 or UMNK88_1782 or UMNK88_2764 | -
D-galacturonate transport via diffusion (extracellular to periplasm) | D-Galacturonate [extracellular space] <-> D-Galacturonate [periplasm] | several | - | UMNK88_275 or UMNK88_1082 or UMNK88_1782 or UMNK88_2764 | -
D-gluconate transport via diffusion (extracellular to periplasm) | D-Gluconate [extracellular space] <-> D-Gluconate [periplasm] | several | - | UMNK88_275 or UMNK88_1082 or UMNK88_1782 or UMNK88_2764 | -
D-glucarate transport via diffusion (extracellular to periplasm) | D-Glucarate [extracellular space] <-> D-Glucarate [periplasm] | several | - | UMNK88_275 or UMNK88_1082 or UMNK88_1782 or UMNK88_2764 | -
D-glucuronate 1-phosphate transport via diffusion (extracellular to periplasm) | D-Glucuronate 1-phosphate [extracellular space] <-> D-Glucuronate 1-phosphate [periplasm] | several | - | UMNK88_275 or UMNK88_1082 or UMNK88_1782 or UMNK88_2764 | -
D-glucuronat transport via diffusion (extracellular to periplasm) | D-Glucuronate [extracellular space] <-> D-Glucuronate [periplasm] | several | - | UMNK88_275 or UMNK88_1082 or UMNK88_1782 or UMNK88_2764 | -
L-glutamine transport via diffusion (extracellular to periplasm) | L-Glutamine [extracellular space] <-> L-Glutamine [periplasm] | several | - | UMNK88_275 or UMNK88_1082 or UMNK88_1782 or UMNK88_2764 | -
Glucose transport via diffusion (extracellular to periplasm) | D-Glucose [extracellular space] <-> D-Glucose [periplasm] | several | - | UMNK88_275 or UMNK88_1082 or UMNK88_1782 or UMNK88_2764 | -
L-glutamate transport via diffusion (extracellular to periplasm) | L-Glutamate [extracellular space] <-> L-Glutamate [periplasm] | several | - | UMNK88_275 or UMNK88_1082 or UMNK88_1782 or UMNK88_2764 | -
Glyceraldehyde transport via diffusion (extracellular to periplasm) | D-Glyceraldehyde [extracellular space] <-> D-Glyceraldehyde [periplasm] | several | - | UMNK88_275 or UMNK88_1082 or UMNK88_1782 or UMNK88_2764 | -
GMP transport via diffusion (extracellular to periplasm) | GMP [extracellular space] <-> GMP [periplasm] | several | - | UMNK88_1782 or UMNK88_2764 or UMNK88_275 or UMNK88_1082 | -
Glycine betaine transport via diffusion (extracellular to periplasm) | Glycine betaine [extracellular space] <-> Glycine betaine [periplasm] | several | - | UMNK88_275 or UMNK88_1082 or UMNK88_1782 or UMNK88_2764 | -
Glycerol-2-phosphate transport via diffusion (extracellular to periplasm) | Glycerol 2-phosphate [extracellular space] <-> Glycerol 2-phosphate [periplasm] | several | - | UMNK88_2764 or UMNK88_275 or UMNK88_1082 or UMNK88_1782 | -